Apoa2, apolipoprotein A-II (Mus musculus)
=========================================

Lipid-related gene in the LIPID MAPS Proteome Database (LMP000139). Gene ID 11807. UniProt P09813.

Synonyms: Alp-2; ApoA-II; ApoAII; Apoa-2; Hdl-1
Alternate names: apolipoprotein A-II; apo-AII; apolipoprotein A2
Map Location: 1 H3 1 79.22 cM
Disease: Note=Defects in Apoa2 are the cause of senescence accelerated mouse (SAM), the senile amyloid is a mutated apolipoprotein A-II.
Function: May stabilize HDL (high density lipoprotein) structure by its association with lipids, and affect the HDL metabolism.
Ptm: Phosphorylation sites are present in the extracellular medium. {ECO:0000250}.
Similarity: Belongs to the apolipoprotein A2 family. {ECO:0000305}.
Subcellular Location: Secreted.
Subunit: Monomer. Interacts with APOA1BP and NDRG1 (By similarity). {ECO:0000250}.
Tissue Specificity: Plasma.
KEGG pathways: PPAR signaling pathway
Reactome pathways: Chylomicron-mediated lipid transport; PPARA activates gene expression
GO function: cholesterol binding (IEA); cholesterol transporter activity (IEA); high-density lipoprotein particle binding (IMP); lipase inhibitor activity (IEA); phosphatidylcholine binding (IEA); phosphatidylcholine-sterol O-acyltransferase activator activity (IEA); protein heterodimerization activity (ISS)
GO process: acute inflammatory response (IEA); beta-glucoside transport (NAS); cholesterol efflux (IEA); cholesterol homeostasis (IDA); cholesterol metabolic process (IMP); diacylglycerol catabolic process (IEA); fatty acid metabolic process (NAS); high-density lipoprotein particle assembly (IEA); high-density lipoprotein particle clearance (IEA); high-density lipoprotein particle remodeling (IEA); lipid transport (IMP); lipoprotein metabolic process (IDA); low-density lipoprotein particle remodeling (IEA); negative regulation of cholesterol import (IEA); negative regulation of cholesterol transporter activity (IEA); negative regulation of cytokine secretion involved in immune response (IEA); negative regulation of lipase activity (IMP); negative regulation of lipid catabolic process (IEA); negative regulation of very-low-density lipoprotein particle remodeling (IEA); organ regeneration (IEA); peptidyl-methionine modification (IEA); phosphatidylcholine biosynthetic process (IEA); phospholipid catabolic process (IEA); phospholipid efflux (IEA); positive regulation of cholesterol esterification (IEA); positive regulation of interleukin-8 biosynthetic process (ISS); positive regulation of lipid catabolic process (IEA); protein folding (IEA); protein oxidation (IEA); regulation of intestinal cholesterol absorption (IMP); regulation of protein stability (IEA); response to drug (IEA); response to estrogen (IEA); response to glucocorticoid (IEA); response to glucose (IEA); reverse cholesterol transport (IEA); triglyceride-rich lipoprotein particle remodeling (IEA)
GO component: blood microparticle (IEA); chylomicron (IEA); cytosol (TAS); extracellular region (TAS); extracellular space (IDA); extracellular vesicular exosome (IEA); spherical high-density lipoprotein particle (IEA); very-low-density lipoprotein particle (IEA)
Domains: Apolipoprotein A-II (ApoA-II)